Organism: Orientia tsutsugamushi (strain Ikeda) (Rickettsia tsutsugamushi)

Member: Bifunctional protein FolD, gene folD (OTT_1323), UniProt B3CTT4, EC 1.5.1.5, 3.5.4.9
  (6R)-5,10-methylene-5,6,7,8-tetrahydrofolate + NADP(+) = (6R)-5,10-methenyltetrahydrofolate + NADPH [RHEA:22812]
  (6R)-5,10-methenyltetrahydrofolate + H2O = (6R)-10-formyltetrahydrofolate + H(+) [RHEA:23700]
  Evidence for the pathway: by sequence model
Member: Serine hydroxymethyltransferase, gene glyA (OTT_1380), UniProt B3CTZ1, EC 2.1.2.1
  (6R)-5,10-methylene-5,6,7,8-tetrahydrofolate + glycine + H2O = (6S)-5,6,7,8-tetrahydrofolate + L-serine [RHEA:15481]
  Cofactors: pyridoxal 5'-phosphate
  Location: Cytoplasm
  Function: Catalyzes the reversible interconversion of serine and glycine with tetrahydrofolate (THF) serving as the one-carbon carrier. This reaction serves as the major source of one-carbon groups required for the biosynthesis of purines, thymidylate, methionine, and other important biomolecules. Also exhibits THF-independent aldolase activity toward beta-hydroxyamino acids, producing glycine and aldehydes, via a retro-aldol mechanism.
  Evidence for the pathway: by sequence model

Pathway: tetrahydrofolate interconversion (one-carbon metabolism) in Orientia tsutsugamushi (strain Ikeda) (Rickettsia tsutsugamushi).
